Pathway figure: Major components and auxiliary factors of the Notch signaling pathway (modified from )
Paper: Evolution and Function of the Notch Signaling Pathway: An Invertebrate Perspective. Yan Lv, et al. Int J Mol Sci. 2024 Mar;25(6). PMC10970066, F1
Text mining of the figure suggests these Homo sapiens genes: KDM5A, EGF, FBXW7, EP300, MYC, CCND3

Caption: Major components and auxiliary factors of the Notch signaling pathway (modified from [6]). In signal-receiving cells, Notch receptors are first synthesized in the endoplasmic reticulum and then translocated to the Golgi apparatus, where EGF-like repeat sequences undergo glycosylation modification during translocation. The Notch receptor then undergoes S1 cleavage in the Golgi to form a heterodimer and is transported to the cell membrane. In the presence of ubiquitin ligase, some Notch receptors on the cell membrane are endocytosed into the nuclear endosome, which has an acidic environment and contains ADAMs and γ-secretase. Notch receptors in endosomes have two fates, they can either be recirculated to the cell membrane and cleaved to the NICD (the E3 ubiquitin ligase Deltex acts as an activator of Notch, capable of upregulating Notch), or they are translocated to lysosomes for degradation. In signaling cells, the Notch ligand is inactive at the cell membrane, and after Neur or Mib ubiquitination, the ligand is activated and a Notch signaling cascade occurs (ligand–receptor binding indicated by bright red triangles). The ligand can then be endocytosed and the accompanying pulling force induces traction of the bound ligand and receptor toward the side of the signaling cell. In the absence of traction, the S2 site of the Notch receptor is masked by the NRR, and with increasing traction, the S2 cleavage site is exposed, allowing for a second cleavage to occur. ADAMs are indispensable for S2 cleavage. The product of Notch undergoing S2 cleavage is NEXT, which also has two fates, either remaining on the cell membrane and binding to γ-secretase to undergo a third cleavage (S3 cleavage) to produce the NICD, or endocytosis into the endosome and binding to γ-secretase on the membrane to undergo cleavage to produce either NICD or NEXT translocation to the lysosome for degradation. In total, there are three approaches to generate the NICD, which are classified as ligand-independent activation, ligand-dependent endocytosis-independent activation, and ligand-dependent endocytic activation. The resulting NICD can undergo phosphorylation modifications, leading to FBXW7-mediated NICD degradation. The NICD can translocate into the nucleus or remain in the cytoplasm to crosstalk with other signaling pathways such as NFκB, mTORC2, AKT, and Wnt. In the absence of the NICD, CSL binds to transcriptional repressors to inhibit the transcription of target genes. Once the NICD enters the nucleus, it can bind to CSL to recruit MAML, release transcriptional repressors, and recruit coactivators to promote the transcription of Notch target genes. The top right corner is the structural view of the ligand and the bottom left corner is the structural view of the receptor. NICD, Notch intracellular domain; ADAM, a disintegrin and metalloproteinase domain-containing protein; Neur, Neuralized; Mib, Mindbomb; NRR, negative regulatory region; NEXT, Notch extracellular truncation; CSL, Rbpj/Su(H)/Lag1; MAML, Mastermind-like proteins; TM, transmembrane domain; RAM, RBPJ association module; ANK, ankyrin repeats; PEST, proline/glutamic acid/serine/threonine-rich motifs; NLS, nuclear localization sequence; KyoT2/CIR/SHARP/SKIP/KDM5A, transcriptional repressor; EP300/MAML/PCAF/GCN5, transcription activator
